A KEGG ortholog group

Pathways
  Cell cycle (map04110)
  Oocyte meiosis (map04114)
  Progesterone-mediated oocyte maturation (map04914)

Functional classification
  KEGG Orthology (KO) > Brite Hierarchies > Protein families: metabolism > Protein kinases
  KEGG Orthology (KO) > Brite Hierarchies > Protein families: metabolism > Protein phosphatases and associated proteins
  Enzymes > 2. Transferases > 2.7  Transferring phosphorus-containing groups > 2.7.11  Protein-serine/threonine kinases > 2.7.11.1  non-specific serine/threonine protein kinase
  Protein kinases > Serine/threonine kinases: Other > WEE family
  Protein phosphatases and associated proteins > Protein serine/threonine phosphatases > Phosphoprotein phosphatases (PPPs) > Protein phosphatase-1 > PP1-interacting proteins (PIPs)

This ortholog is membrane-associated tyrosine- and threonine-specific cdc2-inhibitory kinase.
KEGG ortholog K06633
Symbol: PKMYT
EC: 2.7.11.1

Genes in model organisms
  Homo sapiens (human): PKMYT1
  Mus musculus (house mouse): Pkmyt1
  Drosophila melanogaster (fruit fly): Myt1
  Caenorhabditis elegans (nematode): wee-1.1, wee-1.3
  Rattus norvegicus (rat): Pkmyt1
  Danio rerio (zebrafish): pkmyt1

References
  Liu F et al. Overproduction of human Myt1 kinase induces a G2 cell cycle delay by interfering with the intracellular trafficking of Cdc2-cyclin B1 complexes. Mol Cell Biol 19:5113-23 (1999) doi:10.1128/MCB.19.7.5113
